# UDP-GalNAc:undecaprenyl-phosphate GalNAc-1-phosphate transferase
KEGG ortholog K21303
Symbol: wecP
EC: 2.7.8.40

[Functional classification]
KEGG Orthology (KO) > Brite Hierarchies > Protein families: metabolism > Lipopolysaccharide biosynthesis proteins
Enzymes > 2. Transferases > 2.7  Transferring phosphorus-containing groups > 2.7.8  Transferases for other substituted phosphate groups > 2.7.8.40  UDP-N-acetylgalactosamine-undecaprenyl-phosphate N-acetylgalactosaminephosphotransferase
Lipopolysaccharide biosynthesis proteins > O-antigen repeat unit

[Cross-references]
COG: COG2148

[References]
Merino S et al. A UDP-HexNAc:polyprenol-P GalNAc-1-P transferase (WecP) representing a new subgroup of the enzyme family. J Bacteriol 193:1943-52 (2011) PMID:21335454
